pyruvate fermentation to acetate VII (MetaCyc pathway; reactions matched in BKMS-react)

1. pyruvate + CoA + oxidized ferredoxin = acetyl-CoA + CO2 + reduced ferredoxin + 2 H+
   enzyme: pyruvate synthase (EC 1.2.7.1); 2-oxoacid oxidoreductase (ferredoxin) (EC 1.2.7.11); 3-methyl-2-oxobutanoate dehydrogenase (ferredoxin) (EC 1.2.7.7)
   note: natural substrates, generic, protein
   ids: KEGG R01196; MetaCyc PYRUFLAVREDUCT-RXN; BRENDA BR29433
Gene names in square brackets are Swiss-Prot proteins with that EC number.